Butanoate metabolism (pathway)

ModelSEED model template for human. Each reaction is followed by the functional roles that bring it into a model.

NAD + D-Malate => NADH + CO2 + Pyruvate (rxn00160; conditional)
  requires: (Tartrate decarboxylase (EC 4.1.1.73) AND D-malic enzyme (EC 1.1.1.83)) OR D-malate dehydrogenase (decarboxylating) (EC 1.1.1.83)
NAD + CoA + Butanal <=> NADH + H+ + Butyryl-CoA (rxn00869; conditional)
  requires: butanal dehydrogenase (EC 1.2.1.57)
Phosphate + Butyryl-CoA <=> CoA + Butanoylphosphate (rxn00871; conditional)
  requires: phosphotransbutyrylase (EC 2.3.1.19)
ATP + Butyrate <=> ADP + Butanoylphosphate (rxn01236; conditional)
  requires: Butyrate kinase (EC 2.7.2.7)
NADP + CoA + Butanal <=> NADPH + H+ + Butyryl-CoA (rxn00870; conditional)
  requires: butanal dehydrogenase (EC 1.2.1.57)
Acetate + Butyryl-CoA <=> Acetyl-CoA + Butyrate (rxn00875; conditional)
  requires: Acetyl-CoA:acetoacetyl-CoA transferase, alpha subunit (EC 2.8.3.8) AND Acetyl-CoA:acetoacetyl-CoA transferase, beta subunit (EC 2.8.3.8)
ATP + CoA + Butyrate <=> PPi + AMP + Butyryl-CoA (rxn00873; conditional)
NAD + 4-Hydroxybutanoate <=> NADH + H+ + 4-Oxobutanoate (rxn01201; conditional)
  requires: NAD-dependent 4-hydroxybutyrate dehydrogenase (EC 1.1.1.61) OR 4-hydroxybutyrate dehydrogenase (EC 1.1.1.61)
NADPH + H+ + Succinyl-CoA <=> NADP + CoA + 4-Oxobutanoate (rxn16140; gapfilling)
NADP + 4-Hydroxybutanoate <=> NADPH + H+ + 4-Oxobutanoate (rxn16141; gapfilling)
NAD + (S,S)-2,3-Butanediol <=> NADH + H+ + ACTN (rxn01686; conditional)
  requires: (S,S)-butanediol dehydrogenase (EC 1.1.1.76)
NAD + ACTN <=> NADH + H+ + DTYL (rxn01685; conditional)
  requires: Acetoin (diacetyl) reductase (EC 1.1.1.5) OR diacetyl reductase [(S)-acetoin forming] (EC 1.1.1.304)
NAD + (R)-Acetoin <=> NADH + H+ + DTYL (rxn15373; gapfilling)
D-Malate <=> H2O + Maleate (rxn01745; conditional)
Maleate <=> Fumarate (rxn00803; conditional)
NAD + BDOH <=> NADH + H+ + ACTN (rxn02112; conditional)
  requires: 2,3-butanediol dehydrogenase, S-alcohol forming, (R)-acetoin-specific (EC 1.1.1.4) OR 2,3-butanediol dehydrogenase, R-alcohol forming, (R)- and (S)-acetoin-specific (EC 1.1.1.4) OR (R,R)-butanediol dehydrogenase (EC 1.1.1.4)
ACTN <=> (S)-Acetoin (rxn02115; conditional)
(S)-3-Hydroxybutyryl-CoA <=> (R)-3-Hydroxybutanoyl-CoA (rxn02345; conditional)
  requires: 3-hydroxybutyryl-CoA epimerase (EC 5.1.2.3)
(R)-3-Hydroxybutanoyl-CoA <=> CoA + Poly-beta-hydroxybutyrate (rxn15455; gapfilling)
H2O + Poly-beta-hydroxybutyrate <=> H+ + (R)-3-((R)-3-Hydroxybutanoyloxy)butanoate + ((R)-3-Hydroxybutanoyl)(n-2) (rxn06858; conditional)
H2O + (R)-3-((R)-3-Hydroxybutanoyloxy)butanoate <=> H+ + 2 (R)-3-Hydroxybutanoate (rxn00038; conditional)
  requires: D(-)-3-hydroxybutyrate oligomer hydrolase (EC 3.1.1.22)
NAD + (R)-3-Hydroxybutanoate <=> NADH + H+ + Acetoacetate (rxn00992; conditional)
  requires: D-beta-hydroxybutyrate dehydrogenase (EC 1.1.1.30) OR 3-hydroxybutyrate dehydrogenase (EC 1.1.1.30)
ATP + CoA + Acetoacetate => PPi + AMP + Acetoacetyl-CoA (rxn00988; conditional)
  requires: Acetoacetyl-CoA synthetase (EC 6.2.1.16) OR (Long-chain-fatty-acid--CoA ligase (EC 6.2.1.3) AND Acetoacetyl-CoA synthetase [leucine] (EC 6.2.1.16))
H2O + Acetoacetyl-CoA <=> CoA + H+ + Acetoacetate (rxn00989; conditional)
Acetoacetate <=> H2O + 3-Butynoate (rxn00996; conditional)
NADH + H+ + Butanal <=> NAD + n-Butanol (rxn02527; conditional)
  requires: NADH-dependent butanol dehydrogenase B (EC 1.1.1.-) AND NADH-dependent butanol dehydrogenase A (EC 1.1.1.-)
NADPH + H+ + Butanal <=> NADP + n-Butanol (rxn02528; gapfilling)
H2O + Glutaconyl-1-CoA <=> 2-Hydroxyglutaryl-CoA (rxn02768; conditional)
Acetyl-CoA + 2-Hydroxyglutarate <=> Acetate + 2-Hydroxyglutaryl-CoA (rxn02810; conditional)
Acetyl-CoA + 4-Hydroxybutanoate <=> Acetate + 4-Hydroxybutyryl-CoA (rxn03641; conditional)
  requires: 4-hydroxybutyrate:acetyl-CoA CoA transferase (EC 2.3.1.-)
4-Hydroxybutyryl-CoA <=> H2O + 3-Butenoyl-CoA (rxn03642; conditional)
  requires: 4-hydroxybutanoyl-CoA dehydratase (EC 4.2.1.-)
3-Butenoyl-CoA <=> Crotonyl-CoA (rxn02171; conditional)
  requires: Vinylacetyl-CoA Delta-isomerase (EC 5.3.3.3)
Crotonyl-CoA + FADH2 => FAD + Butyryl-CoA (rxn00872; conditional)
  requires: Isovaleryl-CoA dehydrogenase (EC 1.3.99.10)
FAD + 2-Hydroxyglutarate <=> 2-Oxoglutarate + FADH2 (rxn02519; conditional)
  requires: 2-hydroxyglutarate dehydrogenase (EC 1.1.99.2)
FAD + (R)-2-Hydroxyglutarate => 2-Oxoglutarate + FADH2 (rxn15407; gapfilling)
Acetyl-CoA + (R)-2-Hydroxyglutarate <=> Acetate + 2-Hydroxyglutaryl-CoA (rxn15438; gapfilling)
Acetyl-CoA + (S)-2-Hydroxyglutarate <=> Acetate + 2-Hydroxyglutaryl-CoA (rxn15439; gapfilling)
H2O + NAD + 3-Butyn-1-al <=> NADH + 2 H+ + 3-Butynoate (rxn03468; gapfilling)
H+ + (S)-2-Acetolactate => CO2 + (R)-Acetoin (rxn15383; gapfilling)
NAD + (R,S)-2,3-butanediol <=> NADH + H+ + (R)-Acetoin (rxn21329; gapfilling)
NAD + (R,S)-2,3-butanediol <=> NADH + H+ + ACTN (rxn21328; gapfilling)
H2O + Pyrroloquinoline-quinone + 3-Butyn-1-al <=> H+ + PQQH2 + 3-Butynoate (rxn03469; gapfilling)
PQQH2 + 3-Butyn-1-al <=> Pyrroloquinoline-quinone + 3-Butyn-1-ol (rxn03470; gapfilling)
FAD + (S)-2-Hydroxyglutarate => 2-Oxoglutarate + FADH2 (rxn15408; gapfilling)